Curated chemical-gene interactions, Comparative Toxicogenomics Database
Organism: Electrophorus electricus

Interactions in context:
- the compound analog binds to and results in decreased activity of ACHE protein (PMID 26735910)

Compound: cardanol (MeSH C038590)
